MNXR112965: germacra-1(10),4,11(13)-trien-12-ol:NADP+ oxidoreductase

Reaction: germacra-1(10),4,11(13)-trien-12-ol + a reduced flavin + O2 = germacra-1(10),4,11(13)-trien-12-al + an oxidized flavin + 2 H2O
Not balanced or not checked.
Compounds:
- germacra-1(10),4,11(13)-trien-12-ol (MNXM1831; chebi:62090), C15H24O, charge 0, SMILES C=C(CO)[C@H]1C/C=C(\C)CC/C=C(\C)CC1
- a reduced flavin (MNXM728238; chebi:62787), C12H11N4O2*, charge 0, SMILES [*]N1C2=CC(C)=C(C)C=C2NC2=C1NC(=O)NC2=O
- O2 (MNXM735438; chebi:15379), O2, charge 0, SMILES O=O
- germacra-1(10),4,11(13)-trien-12-al (MNXM2678; chebi:62091), C15H22O, charge 0, SMILES C=C(C=O)[C@H]1C/C=C(\C)CC/C=C(\C)CC1
- an oxidized flavin (MNXM729100; chebi:60531), C12H8N4O2*, charge -1, SMILES [*]N1C2=CC(C)=C(C)C=C2N=C2C(=O)[N-]C(=O)N=C21
- H2O (WATER; mnx:WATER), H2O, charge 0, SMILES [H]O[H]

The same reaction in each source database:
- MetaCyc RXN-8969 (germacra-1(10),4,11(13)-trien-12-ol:NADP+ oxidoreductase): germacra-1(10),4,11(13)-trien-12-ol + a reduced [NADPH-hemoprotein reductase] + dioxygen => germacra-1(10),4,11(13)-trien-12-al + an oxidized [NADPH-hemoprotein reductase] + 2 H2O
